RPL4: innate immunity interactions
Curated in InnateDB. Organism: Homo sapiens.

RNF2 interacts with RPL4 (physical association). anti bait coimmunoprecipitation, epithelial cell, prostate gland, PMID 24457600; affinity chromatography technology, PMID 24457600
RPL4 interacts with SMAD3 (physical association). tandem affinity purification, keratinocyte, keratinocyte cell line, PMID 18729074; affinity chromatography technology, PMID 18729074
YWHAE interacts with RPL4 (physical association). anti tag coimmunoprecipitation, epithelial cell, embryonic kidney cell line, PMID 20462248; affinity chromatography technology, PMID 20462248